CHST12 (Homo sapiens): relations recorded in Comparative Toxicogenomics Database

CHST12 is affected by Arsenic [PMID 25304211]; N(alpha)-methyl-L-tryptophan [PMID 31054353]; acrylamide [PMID 28959563, 32763439]; aflatoxin B1 [PMID 30157460]; aristolochic acid A [PMID 33212167]; atrazine [PMID 22378314]; benzo[a]pyrene [PMID 27901495]; cisplatin [PMID 27392435]; copper(II) sulfate [PMID 19549813]; cyclosporin A [PMID 25562108]; formaldehyde [PMID 27664576]; methyl methanesulfonate [PMID 23649840]; silicon dioxide [PMID 19073995, 34973136]; sodium arsenite [PMID 28589171]; titanium dioxide [PMID 34973136]; urethane [PMID 28818685]; valproic acid [PMID 25979313].